Caption: Schematic overview of the metabolites and major metabolic pathways. Red represents the detected metabolites, black represents undetected metabolites, blue represents the associated pathway, and the unrepresented indicated none detected in our experiment. ∗ represents the difference between H1 group and H0 group, ∗p < 0.05; ∗∗p < 0.01; ∗∗∗p < 0.001, # represents the difference between HPC group and H1 group, #p < 0.05; ##p < 0.01; ###p < 0.001.
Paper: UHPLC-QTOFMS-Based Metabolomic Analysis of the Hippocampus in Hypoxia Preconditioned Mouse. Wen-Ting Liao, et al. Front Physiol. 2018;9:1950. PMC6335317, F7
Pathway figure: Schematic overview of the metabolites and major metabolic pathways
